Organism: Schizosaccharomyces pombe
Source: Gene Ontology annotations (PomBase)

Targets (1):
- byr1 (SPAC1D4.13), MAP kinase kinase Byr1: target of MAP kinase kinase kinase activity, mutant phenotype, during or as part of pheromone response MAPK cascade, PMID 8443406; target of MAP kinase kinase kinase activity, experiment, during or as part of pheromone response MAPK cascade, PMID 9315645

Protein: byr2
Regulator gene: SPBC1D7.05, MAP kinase kinase kinase Byr2
